2 reactions in ModelSEED biochemistry, ordered through shared intermediates.

1. rxn25904 | RXN-9875.c | NADH + O2 + H+ + 1,2,4,5-tetrachlorobenzene => NAD + 1,2,4,5-tetrachlorobenzene dihydrodiol
2. rxn25905 | RXN-9876.c | 1,2,4,5-tetrachlorobenzene dihydrodiol <=> H+ + Cl- + 3,4,6-Trichlorocatechol

These steps belong to the MetaCyc pathway 1,2,4,5-tetrachlorobenzene degradation.
Classes: Chlorobenzene Degradation; Chloroaromatic Compound Degradation; Chlorinated Compound Degradation; Aromatic Compound Degradation; Degradation/Utilization/Assimilation